# (Glc)2 (Glc1Fluoro2Fluoro)1
KEGG glycan G09469

## Properties
  Mass: 508.4
  Composition: (Glc)2 (Glc1Fluoro2Fluoro)1

## Cross-references
  CCSD
  :
  30138
